Pathway figure: Gibbs free energy changes along the pathway of HNO generation from NH2OH by H2O2‑treated Mb studied with simple, CA, complex, and ONIOM models using the most favorable spin states and conformations
Paper: Oxidative HNO Formation
Mechanisms from NH2OH via Two Different Heme Proteins and
Effects from Hemes, Nearby
Residues, and Protein Environments. Yelu Shi, et al. ACS Omega. 2025 Oct 25;10(43). PMC12593048, F1

Caption: Gibbs free energy changes along the pathway of HNO generation from NH2OH by H2O2‑treated Mb studied with simple, Cα, complex, and ONIOM models using the most favorable spin states and conformations. Molecule structures shown along the pathway are optimized with the simple model. I-1 to I-2 have doublets with +1 charge. P-2 and P have sextet species with +1 charge. Cα, complex, and ONIOM model structures are represented by optimized I-1 of each model. Atom color: C – cyan, N – blue, O – red, H – gray, Fe – black. Residue numbers are from the PDB file 1DWR
